A KEGG ortholog group

Functional classification
KEGG Orthology (KO) > Brite Hierarchies > Protein families: genetic information processing > Membrane trafficking
Membrane trafficking > Others > Rho GTPase associated proteins > Rho GTPase-activating proteins

Name of this ortholog: UBX domain-containing protein 11
KEGG ortholog K24353
Symbol: UBXN11

Genes in model organisms
Homo sapiens (human): UBXN11
Mus musculus (house mouse): Ubxn11
Rattus norvegicus (rat): Ubxn11

References
Maccalli C et al. Identification of a colorectal tumor-associated antigen (COA-1) recognized by CD4(+) T lymphocytes. Cancer Res 63:6735-43 (2003)
